A compound

## Properties
* Formula: C4H7NO
* Exact mass: 85.0528
* Mol weight: 85.1045

## Reactions
* this compound <=> Hydrogen cyanide + Acetone (R01553, EC 4.1.2.46, 4.1.2.47)
* UDP-glucose + this compound <=> UDP + Linamarin (R03625, EC 2.4.1.63)
* (Z)-2-Methylpropanal oxime + NADPH + H+ + Oxygen <=> this compound + NADP+ + 2 H2O (R10038)
* Linamarin + H2O <=> this compound + beta-D-Glucose (R10040, EC 3.2.1.21)
* (E)-2-Methylpropanal oxime + [Reduced NADPH---hemoprotein reductase] + Oxygen <=> this compound + [Oxidized NADPH---hemoprotein reductase] + 2 H2O (R11598, EC 1.14.14.41)
* Isobutyronitrile + [Reduced NADPH---hemoprotein reductase] + Oxygen <=> this compound + [Oxidized NADPH---hemoprotein reductase] + H2O (R11642, EC 1.14.14.41)

## Pathways
* Cyanoamino acid metabolism (map00460)
* Metabolic pathways (map01100)
* Biosynthesis of secondary metabolites (map01110)

This compound is Acetone cyanohydrin.
KEGG compound C02659
Also called: alpha-Hydroxyisobutyronitrile; 2-Hydroxy-2-methylpropanenitrile; 2-Methyllactonitrile; Acetone cyanhydrin; 2-Hydroxyisobutyronitrile

## Cross-references
* CAS: 75-86-5
* PubChem: 5632
* ChEBI: 15348
* PDB-CCD: CNH[PDBj]
* 3DMET: B00479
* NIKKAJI: J1.468K
